# ligand
Organism: Homo sapiens
Source: Almen2009, functional category of intercellular communication

Members (35):
- CRTAM, DLK1, DLK2, DLL1, DLL3, DLL4, EFNB1, EFNB2, EFNB3, HLA-A, HLA-B, HLA-C, HLA-DMA, HLA-DMB, HLA-DOA, HLA-DOB, HLA-DPA1, HLA-DPB1, HLA-DQA2, HLA-DRA, HLA-DRB1, HLA-DRB5, HLA-G, JAG1, NLGN2, NLGN3, NLGN4X, RAET1E, RAET1G, SEMA5A, SEMA6B, SEMA6C, SEMA6D, ULBP1, ULBP2